# CCAR1
Organism: Homo sapiens
Identifier: Q8IX12
Protein name: Cell division cycle and apoptosis regulator protein 1

Regulation collected from pathway and interaction resources:
ATM (Serine-protein kinase ATM) acts on CCAR1 [SPIKE; PMID 17525332]
ATR (Serine/threonine-protein kinase ATR) acts on CCAR1 [SPIKE; PMID 17478428]
Signalling regulators without a cited paper, each inhibits CCAR1: YWHAQ [Wang]
THAP1 (THAP domain-containing protein 1) induces transcription of CCAR1 [ExTRI, NTNU.Curated; PMID 23975424]
hsa-miR-627-3p targets the mRNA of CCAR1 [miRTarBase; PMID 32945522]
Binding partners, no direction known: TRIM55 [DOMINO, SPIKE; PMID 18157088]; TRIM63 [Lit-BM-17, SPIKE; PMID 18157088]; U2AF2 [HINT, IntAct, Lit-BM-17; PMID 35271311, 22365833, 26641092]

Intercellular roles and location: intracellular